Pathway figure: CYP2D6 metabolic pathway of common oral opioids resulting in biologically active metabolites
Paper: Codeine and Opioid Metabolism – Implications and Alternatives for Pediatric Pain Management. Vidya Chidambaran, et al. Curr Opin Anaesthesiol. ;30(3):349-356. PMC5482206, F1

Caption: CYP2D6 metabolic pathway of common oral opioids resulting in biologically active metabolites. Depending on CYP2D6 metabolic activity (poor, intermediate, extensive or ultrarapid metabolizing status) varying levels of respective active metabolites from codeine, tramadol, hydrocodone and oxycodone are formed resulting in clinically unpredictable inter-individual variations in responses. Oral morphine, hydromorphone and tapentadol are not affected by the CYP2D6 metabolic pathway.
